Organism: Hahella chejuensis (strain KCTC 2396)

Member: Glycerol-3-phosphate acyltransferase, gene plsY (HCH_06269), UniProt Q2S8V8, EC 2.3.1.275
  an acyl phosphate + sn-glycerol 3-phosphate = a 1-acyl-sn-glycero-3-phosphate + phosphate [RHEA:34075]
  Location: Cell inner membrane; Multi-pass membrane protein
  Evidence for the pathway: by sequence model

Pathway: phospholipid metabolism (lipid metabolism) in Hahella chejuensis (strain KCTC 2396).
